Text mining of the figure suggests these Homo sapiens genes: WNT1, WNT2, WNT2B, WNT3, WNT3A, WNT4, WNT6, WNT7A, WNT7B, WNT8A, WNT8B, WNT9A, WNT9B, WNT10A, WNT10B, WNT11, WNT16, WNT5A, WNT5B, IRF6, ANO1, ANO10, ANO2, ANO3, ANO4, ANO5, ANO6, ANO7, ANO8, ANO9, DKK1, INS, APP, SUCLA2

Caption: Overview of methodology and results. From left to right in the figure: Lipopolysaccharide (LPS) was applied to human aortic valve interstitial cells (AVICs) in vitro and fibrogenic markers were assessed and found to be elevated. To test whether Wnt signaling mediated these results, AVICs were treated with Wnt inhibitor (Dickkopf Wnt signaling pathway inhibitor 1 [Dkk1]) prior to treatment with LPS and fibrogenic markers did not increase as before. Because Wnt inhibition abrogated the expression of fibrogenic markers induced by LPS, we probed for a key Wnt ligand, Wnt3a, to determine the role that it played in mediated LPS-induced expression of fibrogenic markers and found that LPS upregulated the expression of this ligand in AVICs. To confirm Wnt3a was the mediator of LPS-induced expression of fibrogenic markers, AVICs were treated with recombinant human Wnt3a and results demonstrated elevated expression of fibrogenic markers in AVICs, similar to the effects of LPS. Finally, as a second confirmatory test to prove Wnt3a was the mediator of LPS-induced expression of fibrogenic markers, AVICs were treated with anti-Wnt3a neutralizing antibodies prior to stimulation with LPS and fibrogenic markers again did not increase as before. Overall, these findings suggested that AVICs upregulated Wnt3a expression after treatment with LPS and Wnt3a mediated the observed LPS-induced increase in expression of fibrogenic markers in AVICs.
Paper: Wnt Signaling Mediates Pro-Fibrogenic Activity in Human Aortic Valve Interstitial Cells. Michael J. Jarrett, et al. Ann Thorac Surg. ;112(2):519-525. PMC8113342, F1
Pathway figure: Wnt Signaling Mediates Pro-Fibrogenic Activity in Human Aortic Valve Interstitial Cells
